CCDC36: innate immunity interactions
Curated in InnateDB. Organism: Homo sapiens.

- AQP1 interacts with CCDC36 (physical association). two hybrid, PMID 25416956